SUP8 (SGD:S000006784)
Organism: Saccharomyces cerevisiae S288C
Type: Gene Ontology causal activity model

Annotated activities:
- SUP8 acts in translational elongation [PMID 9023104]
- SUP8 has triplet codon-amino acid adaptor activity [PMID 9023104]
Other statements:
- SUP8 (located in cytosol) [PMID 9023104]